Organism: Zea mays (Maize)

Sub-pathway: CMP-3-deoxy-D-manno-octulosonate from 3-deoxy-D-manno-octulosonate and CTP
Step 1 of 1: 3-deoxy-manno-octulosonate cytidylyltransferase, gene KDSB, UniProt Q9M4G3, EC 2.7.7.38
  3-deoxy-alpha-D-manno-oct-2-ulosonate + CTP = CMP-3-deoxy-beta-D-manno-octulosonate + diphosphate [RHEA:23448] PMID:10829033
  Cofactors: Mg(2+)
  Location: Membrane; Single-pass membrane protein
  Function: Catalyzes the production of the sugar nucleotide CMP-3-deoxy-D-manno-octulosonate (CMP-KDO) (PubMed:10829033). CTP is the preferred nucleotide donor, and it can partially be replaced with UTP but not with ATP (PubMed:10829033). Activates KDO during the biosynthesis of rhamnogalacturonan II (RG-II), a structurally complex pectic polysaccharide of the primary cell wall (By similarity). RG-II is essential for the cell wall integrity of rapidly growing tissues and pollen tube growth and elongation (By similarity).
  Evidence for the pathway: curator inference

Pathway: CMP-3-deoxy-D-manno-octulosonate biosynthesis (nucleotide-sugar biosynthesis) in Zea mays (Maize).
